Compound: 3,4-Dihydro-3-hydroxy-4-S-glutathionyl bromobenzene
KEGG compound C14847

Properties
Formula: C16H22BrN3O7S
Exact mass: 479.0362
Mol weight: 480.3308

Reactions
Bromobenzene-3,4-oxide + Glutathione <=> 3,4-Dihydro-3-hydroxy-4-S-glutathionyl bromobenzene (R07069, EC 2.5.1.18)

Pathways
Metabolism of xenobiotics by cytochrome P450 (map00980)

Cross-references
PubChem: 17395845
ChEBI: 34324
NIKKAJI: J2.789.570K
